Organisms with evidence: Pseudomonas putida KT2440, Sphingomonas sp. SYK6
Source: MetaCyc
The source copy stores no step order; order and directions below are inferred from shared metabolites.

Steps:
1. syringate + a tetrahydrofolate => 3-O-methylgallate + a 5-methyltetrahydrofolate (EC 2.1.1.-)
   enzyme: syringate O-demethylase [Sphingomonas sp. SYK6], encoded by desA (SLG_25000)
2. 3-O-methylgallate + a tetrahydrofolate => gallate + a 5-methyltetrahydrofolate (EC 2.1.1.341)
   enzyme: 3-O-methylgallate O-demethylase [Sphingomonas sp. SYK6], encoded by ligM (SLG_12740)
3. gallate + oxygen => (1E)-4-oxobut-1-ene-1,2,4-tricarboxylate + 2 H+ (EC 1.13.11.57)
   enzyme: gallate dioxygenase [Pseudomonas putida], encoded by gllA (PP_2518); cofactors: Fe2+
   enzyme: gallate dioxygenase [Sphingomonas sp. SYK6], encoded by desB (Q5NTE5); cofactors: Fe2+
   enzyme: gallate dioxygenase [Comamonas testosteroni], encoded by PmdA (Q8RNY0) + PmdB (Q8RNX9)
4. 3-O-methylgallate + oxygen => H+ + 2-pyrone-4,6-dicarboxylate + methanol (EC 1.13.11.-)
   enzyme: 3-O-methylgallate dioxygenase [Comamonas testosteroni], encoded by PmdA (Q8RNY0) + PmdB (Q8RNX9)
   enzyme: 3-O-methylgallate:oxygen 4,5-oxidoreductase [Sphingomonas sp. SYK6], encoded by ligB (P22636) + ligA (P22635)
   enzyme: 3-O-methylgallate:oxygen 4,5-oxidoreductase (decyclizing) [Sphingomonas sp. SYK6], encoded by desZ (Q7WYU8); cofactors: Fe2+
   follows step 1
5. 2-pyrone-4,6-dicarboxylate + H2O => (1E)-4-oxobut-1-ene-1,2,4-tricarboxylate + H+ (EC 3.1.1.57)
   enzyme: 2-pyrone-4,6-dicarboxylate hydrolase [Comamonas testosteroni], encoded by pmdD (Q93PS7); inhibited by Mn2+, Co2+, Cu2+, Zn2+
   enzyme: 2-pyrone-4,6-dicarboxylate hydrolase [Sphingomonas sp. SYK6], encoded by ligI (SLG_12570); inhibited by Zn2+, N-ethylmaleimide, 5,5'-dithio-bis-2-nitrobenzoate
   enzyme: 2-pyrone-4,6-dicarboxylate hydrolase [Pseudomonas straminea], encoded by proL (Q75T30); inhibited by p-chloromercuribenzoate, Hg2+, Cu2+, Mn2+, Zn2+, Co2+
   enzyme: 2-pyrone-4,6-dicarboxylate hydrolase, gene not recorded
6. (1E)-4-oxobut-1-ene-1,2,4-tricarboxylate <=> (1E,3E)-4-hydroxybuta-1,3-diene-1,2,4-tricarboxylate (EC 5.3.2.8; spontaneous)
   enzyme: 4-oxalomesaconate tautomerase [Pseudomonas putida], encoded by gllD (PP_2513)
   follows step 3
7. 3-O-methylgallate + oxygen => H+ + 4-carboxy-2-hydroxy-6-methoxy-6-oxohexa-2,4-dienoate
   enzyme: 3-O-methylgallate 3,4 dioxygenase [Sphingomonas sp. SYK6], encoded by ligB (P22636) + ligA (P22635)
   enzyme: 3-O-methylgallate 3,4-dioxygenase [Sphingomonas sp. SYK6], encoded by desZ (Q7WYU8)
   follows step 1
8. 4-carboxy-2-hydroxy-6-methoxy-6-oxohexa-2,4-dienoate + H2O => (1Z,3Z)-4-hydroxybuta-1,3-diene-1,2,4-tricarboxylate + methanol + H+ (EC 3.1.1.-)
   enzyme: CHMOD methylesterase, gene not recorded
9. (1Z,3Z)-4-hydroxybuta-1,3-diene-1,2,4-tricarboxylate <=> (1E,3E)-4-hydroxybuta-1,3-diene-1,2,4-tricarboxylate (EC 5.2.1.-; spontaneous)
10. (1E,3E)-4-hydroxybuta-1,3-diene-1,2,4-tricarboxylate + H2O <=> 2-hydroxy-4-oxobutane-1,2,4-tricarboxylate (EC 4.2.1.83)
   enzyme: 4-oxalomesaconate hydratase [Sphingomonas sp. SYK6], encoded by ligJ (SLG_12520); activated by L-cysteine; inhibited by Hg2+
   enzyme: 4-carboxy-2-hydroxymuconate hydratase [Comamonas testosteroni], encoded by pmdE (Q93PS9)
   enzyme: 4-oxalmesaconate hydratase [Pseudomonas putida], encoded by gllB (PP_2515); cofactors: Zn2+; located in cytosol
   enzyme: 4-oxalomesaconate hydratase [Pseudomonas straminea], encoded by proH (Q9AQI1); inhibited by copper sulfate, Hg2+, Zn2+, p-chloromercuribenzoate
   follows step 6
11. 2-hydroxy-4-oxobutane-1,2,4-tricarboxylate <=> pyruvate + oxaloacetate (EC 4.1.3.17)
   enzyme: 4-carboxy-4-hydroxy-2-oxoadipate aldolase [Pseudomonas putida], encoded by galC (PP_2514); cofactors: Mn2+, Mg2+; inhibited by oxaloacetate (noncompetitive)
   enzyme: 4-carboxy-4-hydroxy-2-oxoadipate aldolase [Comamonas testosteroni], encoded by pmdF (Q93PS8)
   enzyme: 4-oxalocitramalate aldolase [Pseudomonas straminea], encoded by proA (Q9AQI0); cofactors: Mg2+; inhibited by oxaloacetate (competitive), p-chloromercuribenzoate, Hg2+
   enzyme: 4-oxalocitramalate aldolase [Sphingomonas sp. SYK6], encoded by ligK (SLG_12550); cofactors: Mg2+; inhibited by Hg2+, oxaloacetate (competitive), N-ethylmaleimide
   enzyme: 4-hydroxy-4-methyl-2-oxoglutarate aldolase [Pseudomonas putida], encoded by gllC
12. oxaloacetate + H+ => pyruvate + CO2 (EC 4.1.1.112)
   enzyme: oxaloacetate β-decarboxylase [Pseudomonas straminea], encoded by proA (Q9AQI0)
   enzyme: oxaloacetate decarboxylase [Escherichia coli], encoded by eda (b1850); located in cytosol
   enzyme: oxaloacetate β-decarboxylase [Sphingomonas sp. SYK6], encoded by ligK (SLG_12550); cofactors: Mg2+

Genes (23): desA, ligM, gllA, desB, PmdA, PmdB, ligB, ligA, desZ, pmdD, ligI, proL, gllD, ligJ, pmdE, gllB, proH, galC, pmdF, proA, ligK, gllC, eda

The pathway described above is: syringate degradation

Identifier: PWY-6339
Pathway class: Aromatic Compound Degradation
Sub-pathways: gallate degradation I; methylgallate degradation
Expected taxonomic range: Bacteria
Key reactions: syringae O-demethylase; gallate dioxygenase
References: PMID 8246842, 16030198, 17645527, 15090517, 9501423, 1785937

Summary:
General Background

Lignin is the most abundant aromatic compound in nature, and its mineralization is an important step in the terrestrial carbon cycle. Lignin is broken down to various biaryl and monoaryl compounds such as biphenyl, ferulate, vanillate and syringate.

Complex lignin is resistant to bacterial enzymes. Its degradation is initiated by white rot fungi, which secrete extracellular degradation enzymes such as lignin peroxidase, manganese peroxidase, and laccase [PMID 8246842]. The resulting low-molecular-weight lignin can be further degraded and mineralized by bacteria [PMID 1785937].

Sphingomonas sp. SYK6 is able to grow on many of these compounds as the sole sources of carbon and energy. It degrades lignin-derived compounds possessing guaiacyl (4-hydroxy-3-methoxyphenyl) and syringyl (4-hydroxy-3,5-dimethoxyphenyl) moieties to vanillate and syringate, respectively, and is able to completely mineralize these two compounds as described in the superpathway of vanillin and vanillate degradation and syringate degradation pathways.

About This Pathway

Syringate degradation begins with its conversion to 3-O-methylgallate by the tetrahydrofolate-dependent syringate O-demethylase (encoded by desA) [PMID 15090517]. 3-O-methylgallate can be degraded further via three different routes that converge back at (1Z,3Z)-4-hydroxybuta-1,3-diene-1,2,4-tricarboxylate.

The main route, via gallate, is catalyzed by two enzymes - a second tetrahydrofolate-dependent demethylase, vanillate/3-O-methylgallate O-demethylase (ligM), and gallate dioxygenase (desB) [PMID 16030198].

The other two routes are the result of direct dioxygenation of 3-O-methylgallate. This reaction is carried out by two dioxygenases - protocatechuate 4,5-dioxygenase (ligA and ligB) and 3-O-methylgallate 3,4-dioxygenase (desZ), both of which produce a mixture of two different products - 2-pyrone-4,6-dicarboxylate (PDC) and 5-carboxyvanillate (CHMOD) [PMID 17645527]. The first product is hydrolized by 2-pyrone-4,6-dicarboxylate hydrolase (ligI). The second product is converted to (1Z,3Z)-4-hydroxybuta-1,3-diene-1,2,4-tricarboxylate in a route that hasn't been characterized yet.

(1Z,3Z)-4-hydroxybuta-1,3-diene-1,2,4-tricarboxylate spontaneously converts to its tautomeric form (1E,3E)-4-hydroxybuta-1,3-diene-1,2,4-tricarboxylate, which is degraded into TCA cycle intermediates by the action of two additional enzymes - 4-oxalomesaconate hydratase (ligJ) and oxaloacetate β-decarboxylase / 4-oxalocitramalate aldolase (ligK).
